Reactions and enzymes of one metabolic pathway
1. alpha-D-glucose 1-phosphate = D-glucose 6-phosphate
   enzyme: phosphoglucosamine mutase (EC 5.4.2.10) [Escherichia coli K-12 glmM; Bacillus subtilis subsp. subtilis str. 168 glmM]; phosphoglucomutase (alpha-D-glucose-1,6-bisphosphate-dependent) (EC 5.4.2.2) [Homo sapiens PGM1, PGM2; Mus musculus Pgm1, Pgm2; Saccharomyces cerevisiae S288C PGM1, PGM2; Escherichia coli K-12 pgm; Arabidopsis thaliana At1g23190, At1g70730, PGMP; Bacillus subtilis subsp. subtilis str. 168 pgcA]; phosphoacetylglucosamine mutase (EC 5.4.2.3) [Homo sapiens PGM3; Mus musculus Pgm3; Saccharomyces cerevisiae S288C PCM1; Arabidopsis thaliana DRT101]; phosphoglucomutase (glucose-cofactor) (EC 5.4.2.5); phosphomannomutase (EC 5.4.2.8) [Homo sapiens PMM1, PMM2; Mus musculus Pmm1, Pmm2; Saccharomyces cerevisiae S288C SEC53; Escherichia coli K-12 manB; Arabidopsis thaliana PMM]
   note: natural substrates
   ids: KEGG R08639; MetaCyc PHOSPHOGLUCMUT-RXN,RXN-16999; SABIO-RK 12817,7674; BRENDA BR18,BS1162
2. ATP + alpha-D-glucose 1-phosphate = diphosphate + ADP-alpha-D-glucose
   enzyme: glucose-1-phosphate thymidylyltransferase (EC 2.7.7.24) [Escherichia coli K-12 rfbA, rffH; Bacillus subtilis subsp. subtilis str. 168 rmlA]; glucose-1-phosphate adenylyltransferase (EC 2.7.7.27) [Escherichia coli K-12 glgC; Arabidopsis thaliana ADG2, APL2, APL3, At2g21590, APS1; Bacillus subtilis subsp. subtilis str. 168 glgC]; UTP-glucose-1-phosphate uridylyltransferase (EC 2.7.7.9) [Homo sapiens UGP2; Mus musculus Ugp2; Saccharomyces cerevisiae S288C UGP1, YHL012W; Escherichia coli K-12 galF, galU; Arabidopsis thaliana GLCNAC1PUT2, UGP1, UGP2, UGP3; Bacillus subtilis subsp. subtilis str. 168 gtaB, yngB, ytdA]
   note: natural substrates
   ids: KEGG R00948; MetaCyc GLUC1PADENYLTRANS-RXN; SABIO-RK 1262,9396; BRENDA BR47873
3. ADP-alpha-D-glucose + [(1->4)-alpha-D-glucosyl]n = ADP + [(1->4)-alpha-D-glucosyl]n+1
   enzyme: glycogen(starch) synthase (EC 2.4.1.11) [Homo sapiens GYS1, GYS2; Mus musculus Gys1, Gys2; Saccharomyces cerevisiae S288C GSY1, GSY2]; starch synthase (glycosyl-transferring) (EC 2.4.1.21) [Escherichia coli K-12 glgA; Arabidopsis thaliana SS1, SS2, SS3, SS4; Bacillus subtilis subsp. subtilis str. 168 glgA]; NDP-glucose-starch glucosyltransferase (EC 2.4.1.242) [Arabidopsis thaliana GBSS1]
   note: natural substrates, polymer
   ids: KEGG R02421,R06049; MetaCyc GLYCOGENSYN-RXN,RXN-14378; BRENDA BR44194,BS322461
4. maltodextrin + maltodextrin = maltooligosaccharides
   enzyme: 1,4-alpha-glucan branching enzyme (EC 2.4.1.18) [Homo sapiens GBE1; Mus musculus Gbe1; Saccharomyces cerevisiae S288C GLC3; Escherichia coli K-12 glgB; Arabidopsis thaliana SBE2.1, SBE2.2, SBE3; Bacillus subtilis subsp. subtilis str. 168 glgB]; 4-alpha-glucanotransferase (EC 2.4.1.25) [Homo sapiens AGL; Saccharomyces cerevisiae S288C GDB1; Escherichia coli K-12 malQ; Arabidopsis thaliana DPE1, DPE2]; alpha-amylase (EC 3.2.1.1) [Homo sapiens AMY1A, AMY1B, AMY1C, AMY2B, AMY2A; Mus musculus Amy2a5, Amy1; Escherichia coli K-12 malS, amyA; Arabidopsis thaliana AMY1, AMY2, AMY3; Bacillus subtilis subsp. subtilis str. 168 amyE]; glucan 1,4-alpha-maltotriohydrolase (EC 3.2.1.116); glucan 1,4-alpha-maltohydrolase (EC 3.2.1.133); neopullulanase (EC 3.2.1.135); pullulanase (EC 3.2.1.41) [Bacillus subtilis subsp. subtilis str. 168 amyX]; cyclomaltodextrinase (EC 3.2.1.54); isoamylase (EC 3.2.1.68) [Arabidopsis thaliana ISA1, ISA3]
   note: Transfers a segment of a 1,4-α-D-glucan chain to a primary hydroxyl group in a similar glucan chain, forming a 1,6 branch point.  Converts amylose into amylopectin. The Common name requires a qualification depending on the product, glycogen or amylopectin, e.g. glycogen branching enzyme, amylopectin branching enzyme. The latter has frequently been termed Q-enzyme.; Hydrolysis of (1->6)-α-D-glucosidic branch linkages in glycogen, amylopectin and their β-limit dextrins. Also readily hydrolyses amylopectin. Differs from EC 3.2.1.41 (pullulanase) and EC 3.2.1.142 (limit dextrinase) by its inability to hydrolyse pullulan, and by limited action on α-limit dextrins. Maltose is the smallest sugar it can release from an α-(1->6)-linkage.; natural substrates, polymer
   ids: KEGG R02110,R06186,R06209; MetaCyc GLYCOGEN-BRANCH-RXN,RXN-4301,RXN-7710; BRENDA BS322548,BS361119,BS371171,BS373329,BS380763
Gene names in square brackets are Swiss-Prot proteins with that EC number.

Pathway: glycogen biosynthesis I (from ADP-D-Glucose) (MetaCyc pathway; reactions matched in BKMS-react)